MNXR204792: reaction in the MetaNetX namespace

Reaction: (S)-carnitine + malonyl-CoA + H(+) = O-malonyl-D-carnitine + CoA
Mass and charge balanced.
Compounds:
- (S)-carnitine (MNXM1105736; chebi:11060), C7H15NO3, charge 0, SMILES C[N+](C)(C)C[C@@H](O)CC(=O)[O-]
- malonyl-CoA (MNXM1106093; chebi:57384), C24H33N7O19P3S, charge -5, SMILES CC(C)(COP(=O)([O-])OP(=O)([O-])OC[C@H]1O[C@@H](N2C=NC3=C2N=CN=C3N)[C@H](O)[C@@H]1OP(=O)([O-])[O-])[C@@H](O)C(=O)NCCC(=O)NCCSC(=O)CC(=O)[O-]
- H(+) (MNXM1; mnx:PROTON), H, charge 1, SMILES [H+]
- O-malonyl-D-carnitine (MNXM1363765; chebi:86047), C10H17NO6, charge 0, SMILES C[N+](C)(C)C[C@H](CC(=O)[O-])OC(=O)CC(=O)O
- CoA (MNXM727276; chebi:57287), C21H32N7O16P3S, charge -4, SMILES CC(C)(COP(=O)([O-])OP(=O)([O-])OC[C@H]1O[C@@H](N2C=NC3=C2N=CN=C3N)[C@H](O)[C@@H]1OP(=O)([O-])[O-])[C@@H](O)C(=O)NCCC(=O)NCCS

The same reaction in each source database:
- VMH FAOXC3DC: L-Carnitine + Malonyl-CoA => Coenzyme A + malonyl carnitine
- VMH r0430: h + L-Carnitine + Malonyl-CoA => Coenzyme A + Malonylcarnitine
- VMH r0431: h + L-Carnitine + Malonyl-CoA => Coenzyme A + Malonylcarnitine
- VMH r0432: h + Malonyl-CoA + L-Carnitine => Coenzyme A + Malonylcarnitine
- VMH r0433: Coenzyme A + Malonylcarnitine => h + L-Carnitine + Malonyl-CoA
